NAD(+) biosynthesis in Methylibium petroleiphilum (strain ATCC BAA-1232 / LMG 22953 / PM1)

Class: Cofactor biosynthesis

Sub-pathway: deamido-NAD(+) from nicotinate D-ribonucleotide
Step 1 of 1: Probable nicotinate-nucleotide adenylyltransferase, gene nadD (Mpe_A1340), UniProt A2SFG3, EC 2.7.7.18
  nicotinate beta-D-ribonucleotide + ATP + H(+) = deamido-NAD(+) + diphosphate [RHEA:22860]
  Evidence for the pathway: by sequence model
